MNXR102719: Phosphatidylinositol-4,5-bisphosphate 5-phosphatase (C16:0, C16:0)

Reaction: 1-Phosphatidyl-1D-myo-inositol 4-phosphate (homo sapiens, C16:0, C16:0) (MNXM146433) + phosphate (MNXM9) = Phosphatidylinositol 4,5-bisphosphate (homo sapiens, C16:0, C16:0) (MNXM146601) + H2O (WATER)
Not balanced or not checked.
Compounds:
- 1-Phosphatidyl-1D-myo-inositol 4-phosphate (homo sapiens, C16:0, C16:0) (MNXM146433; biggM:pail4p_hs_16_0_16_0)
- phosphate (MNXM9; chebi:43474), HO4P, charge -2, SMILES [H]OP(=O)([O-])[O-]
- Phosphatidylinositol 4,5-bisphosphate (homo sapiens, C16:0, C16:0) (MNXM146601; biggM:pail45p_hs_16_0_16_0)
- H2O (WATER; mnx:WATER), H2O, charge 0, SMILES [H]O[H]

The same reaction in each source database:
- BiGG PI45P5P_16_0_16_0 (Phosphatidylinositol-4,5-bisphosphate 5-phosphatase (C16:0, C16:0)): Phosphate + 1-Phosphatidyl-1D-myo-inositol 4-phosphate (homo sapiens, C16:0, C16:0) = H2O H2O + Phosphatidylinositol 4,5-bisphosphate (homo sapiens, C16:0, C16:0)
